Pathway: putrescine biosynthesis via agmatine pathway
Organism: Klebsiella pneumoniae subsp. pneumoniae (strain ATCC 700721 / MGH 78578)

Class: Amine and polyamine biosynthesis

Sub-pathway: putrescine from agmatine
Step 1 of 1: Agmatinase, gene speB (KPN78578_33090), UniProt A6TDU9, EC 3.5.3.11
  agmatine + H2O = urea + putrescine [RHEA:13929]
  Cofactors: Mn(2+)
  Function: Catalyzes the formation of putrescine from agmatine.
  Evidence for the pathway: by sequence model
